Candidate Homo sapiens genes, from OCR of the figure and alias matching: FGF19, FGFR4, CYP7A1
Candidate Mus musculus genes, from OCR of the figure and alias matching: ba, Fgfr4, Cyp7a1

Caption: Regulation of BA synthesis by FXR and FGF19 in humans. Cholesterol 7α-hydroxylase (CYP7A1) initiates the conversion of cholesterol to PBAs through the classical pathway in hepatocytes. BAs are transported from hepatocytes into the bile canaliculus through the bile salt export pump (BSEP). BAs then enter the small intestine via the common bile duct. In the terminal ileum, enterocytes absorb BAs through the apical sodium-dependent bile salt transporter (ASBT). Here, BAs can activate the nuclear BA receptor, farnesoid X receptor (FXR), which results in the upregulation of fibroblast growth factor 19 (FGF19) and subsequent release of FGF19 into the portal circulation. BAs also enter the portal circulation via the organic solute transporter α/β (OST α/β) located in the basolateral membrane of enterocytes. BAs from the portal circulation are reabsorbed back into the liver via the Na+-taurocholate cotransporting polypeptide (NTCP). FGF19 also binds to fibroblast growth factor receptor 4 (FGFR4). Both these actions result in the inhibition of CYP7A1, thus resulting in the downregulation of BA synthesis. BA, bile acid; CYP7A1, cholesterol 7α-hydroxylase; BSEP, bile salt export pump; ASBT, apical sodium-dependent bile salt transporter; FXR, farnesoid X receptor; FGF19, fibroblast growth factor 19; NTCP, Na+-taurocholate cotransporting polypeptide; FGFR4, fibroblast growth factor receptor 4.
Paper: The Emerging Role of Bile Acids in the Pathogenesis of Inflammatory Bowel Disease. John P. Thomas, et al. Front Immunol. 2022;13:829525. PMC8850271, F2
Pathway figure: Emerging Role of Bile Acids in the Pathogenesis of Inflammatory Bowel Disease
